Data on one enzyme class from the literature (BRENDA)
Reaction: deacetylipecoside + H2O = dopamine + secologanin
Natural substrates and products in Alangium lamarckii: dopamine + secologanin -> (1R)-deacetylipecoside + H2O (involved in production of tetrahydroquinoline monoterpene alkaloide derivates) [DeEknamkul 1997]; dopamine + secologanin -> (1R)-deacetylipecoside + H2O [DeEknamkul 2000]
Substrates and products in Alangium lamarckii: dopamine + secologanin -> (1R)-deacetylipecoside + H2O [DeEknamkul 1997]; dopamine + secologanin -> (1R)-deacetylipecoside + H2O (highly specific for dopamine) [DeEknamkul 2000]
Inhibitors (-) in Alangium lamarckii: alangimarckine (Ki: 0.01 mM) [DeEknamkul 2000]; dehydroalangimarckine (Ki: 0.01 mM) [DeEknamkul 2000]; not inhibited by dopamine, tyramine, tryptamine, cephaeline, emetine and tubulosine [DeEknamkul 2000]
KM in Alangium lamarckii: 0.7 mM for dopamine (with fixed concentration of secologanin of 5 mM) [DeEknamkul 2000]; 0.9 mM for secologanin (with fixed concentration of dopamine of 5 mM) [DeEknamkul 2000]
Specific activity in Alangium lamarckii: 0.078 µmol/min/mg (crude extract) [DeEknamkul 2000]; 43.02 µmol/min/mg (purified enzyme) [DeEknamkul 2000]
Source tissue in Alangium lamarckii: leaf [DeEknamkul 1997, DeEknamkul 2000]
Subunits in Alangium lamarckii: monomer (gel filtration, SDS-PAGE) [DeEknamkul 2000]
Molecular weight in Alangium lamarckii: 30000 Da (gel filtration, SDS-PAGE) [DeEknamkul 2000]
pH optimum in Alangium lamarckii: 7.5 [DeEknamkul 2000]
pH range in Alangium lamarckii: 7.5 [DeEknamkul 1997]
Temperature optimum in Alangium lamarckii: 45 °C [DeEknamkul 2000]
Storage in Alangium lamarckii: -20 - 4°C, 50% loss of activity within 5 days, complete loss of activity within 7 days [DeEknamkul 2000]
Purification in Alangium lamarckii: partial [DeEknamkul 1997]

Enzyme: EC 4.3.3.4: deacetylipecoside synthase.
Class: Lyases > Carbon-nitrogen lyases > Amine-lyases
KEGG pathways: Isoquinoline alkaloid biosynthesis
Protein in Alangium lamarckii: studied in [DeEknamkul 1997, DeEknamkul 2000]

References:
[DeEknamkul 1997] DeEknamkul, W.; Ounaroon, A.; Tanahashi, T.; Kutchan, T.; Zenk, M.H. Enzymatic condensation of dopamine and secologanin by cell-free extracts of Alangium lamarckii (1997), Phytochemistry, 45, 477-484.
[DeEknamkul 2000] DeEknamkul, W.; Suttipanta, N.; Kutchan, T. Purification and characterization of deacetylipecoside synthase from Alangium lamarckii Thw. (2000), Phytochemistry, 55, 177-181.